Pathway: L-cysteine biosynthesis
Organism: Synechocystis sp. (strain ATCC 27184 / PCC 6803 / Kazusa)

Class: Amino-acid biosynthesis

Sub-pathway: L-cysteine from L-serine
Step 1 of 2: Serine acetyltransferase, gene cysE (slr1348), UniProt P74089, EC 2.3.1.30
  L-serine + acetyl-CoA = O-acetyl-L-serine + CoA [RHEA:24560]
  Location: Cytoplasm
Step 2 of 2: Cysteine synthase, gene cysK (slr1842), UniProt P73410, EC 2.5.1.47
  O-acetyl-L-serine + hydrogen sulfide = L-cysteine + acetate [RHEA:14829]
  Cofactors: pyridoxal 5'-phosphate
